A biochemical reaction

Equation:
6-endo-Hydroxycineole + NAD+ <=> 6-Oxocineole + NADH + H+

Compounds:
* NAD+ (C00003, C21H28N7O14P2)
* NADH (C00004, C21H29N7O14P2)
* H+ (C00080, H)
* 6-Oxocineole (C00848, C10H16O2)
* 6-endo-Hydroxycineole (C03092, C10H18O2)

Substrate-product pairs:
* NAD+ / NADH (RC00001)
* 6-Oxocineole / 6-endo-Hydroxycineole (RC00127)

Pathways:
* Monoterpenoid biosynthesis (map00902)
* Biosynthesis of secondary metabolites (map01110)

The reaction described above: 6-endo-hydroxycineole:NAD+ 6-oxidoreductase
KEGG reaction R02994

Enzymes:
* 6-endo-hydroxycineole dehydrogenase (EC 1.1.1.241)

Cross-references:
* RHEA: 11739
